Pathway figure: Mechanism of NFKB activation by PA
Paper: The effect of palmitic acid on inflammatory response in macrophages: an overview of molecular mechanisms. Jan Korbecki, et al. Inflamm Res. 2019;68(11):915-932. PMC6813288, F3
Automatic matches of the figure's words to Homo sapiens gene names (unchecked): TLR4, TRAF6, GSK3B, EIF2A
Automatic matches of the figure's words to Mus musculus gene names (unchecked): Tlr4, Traf6, Eif2a

Caption: Mechanism of NF-κB activation by PA. PA and TLR4 share some of the signaling pathways. Both activates IRE1α, but in a different way. TLR4 activates this ER stress sensor via TRAF6. In turn, activation through PA depends on the damage of ER membranes and incorporation into them. Then IRE1α activates JNK–MAPK pathway, which destabilizes the lysosomes. Cathepsin B is released, which is involved in the NF-κB activation. IRE1α also activates IKK, which participates in the canonical activation of NF-κB. PA can also cause activation of PERK, which inhibits translation and thereby reduces the level of IκBα that leads, as well, to the NF-κB activation
